CBY1: pathway-derived functional interactions
Reactome functional interaction network. Organism: Homo sapiens.

CBY1 is acted on by [activation, same complex, shared input] XPO1.
CBY1 is acted on by [catalysis] AKT1, AKT2.
CBY1 is acted on by [expression control] EP300.
CBY1 is functionally linked, without direction, to [same complex, shared input] CTNNB1, SFN, YWHAB, YWHAE, YWHAG, YWHAH, YWHAQ, YWHAZ.